Pathway figure: Scheme of possible mechanisms by which AT-101 enhances the anticancer activity of CDDP in NSCLC
Paper: Small-molecule BH3 mimetic and pan-Bcl-2 inhibitor AT-101 enhances the antitumor efficacy of cisplatin through inhibition of APE1 repair and redox activity in non-small-cell lung cancer. Tao Ren, et al. Drug Des Devel Ther. 2015;9:2887-2910. PMC4467754, F14
Possible Homo sapiens genes, matched automatically to the figure's text: PAX8, EGR1, STAT3, MYB, HLF, PAX5
Possible Mus musculus genes, matched automatically to the figure's text: Pax8, Hif1a, Stat3, Atf1, Myb, Hlf, Pax5

Caption: A scheme of possible mechanisms by which AT-101 enhances the anticancer activity of CDDP in NSCLC. AT-101 is a BH3 mimetic and pan inhibitor of Bcl-2 and CDDP acts as a DNA intercalator. CDDP can crosslink with the purine bases on the DNA, interfering with DNA repair, causing DNA damage, and eventually inducing apoptosis of cancer cells. AT-101 can enhance the antitumor effects of CDDP in NSCLC via inhibition of APE1/Ref-1 DNA repair and redox activities. As a primary DNA repair protein, APE1/Ref-1 recognizes and repairs mutagenic noncoding AP sites in DNA molecules resulting from spontaneous, chemical, or DNA glycosylase-mediated hydrolysis of the N-glycosyl bond via the BER pathway. APE1/Ref-1 mainly possesses 5′-endonuclease activity, but it also shows minor 3′-phosphodiesterase, 3′-phosphatase, and 3′→5′ exonuclease activities. Accumulation of unrepaired AP sites will promote cell death by serving as blocks to DNA replication, stalling RNA transcription, or promoting double-stranded DNA breaks. As a redox protein, APE1/Ref-1 can activate multiple transcriptional factors including AP-1, p53, NF-κB, NRF1, ATF1, NF-Y, Myb, CREB, PEBP2, STAT3, NRF2, HIF-1α, PAXs 5 and 8, HLF, and Egr-1. Activation of APE1/Ref-1 involves the reduction of Cys65 to a sulfhydryl state. Therefore, APE1/Ref-1 is involved in the regulation of cellular growth, proliferation and differentiation, cell cycle control, apoptosis, autophagy, and angiogenesis. Elevated levels of APE1/Ref-1 have been linked to drug resistance, poor prognosis, and poor survival in cancer patients. Inhibition of APE1/Ref-1 may represent a useful approach to sensitize cancer cells to DNA intercalators such as CDDP and carboplatin. AT-101 also inhibits tumor angiogenesis via downregulation of the VEGF/VEGF receptor 2 pathway. In addition, AT-101 can induce or inhibit autophagy of cancer cells.Abbreviations: APE1, apurinic/apyrimidinic endonuclease 1; AP-1, activator protein 1; ATF1, activating transcription factor 1; Bcl-2, B-cell lymphoma 2; BER, base excision repair; CDDP, cisplatin; CREB, cAMP response element binding protein; Egr-1, early growth response 1; γH2AX, phosphorylated H2A histone family, member X; HIF-1α, hypoxia-induced factor 1α; HLF, hepatic leukemia factor; Myb, v-myb avian myeloblastosis viral oncogene homolog; NRF1, nuclear respiration factor 1; NRF2, nuclear factor erythroid-related factor 2; NF-Y, nuclear transcription factor Y; NSCLC, non-small-cell lung cancer; PAX, paired box-containing factor; PEBP2, polyomavirus enhancer binding protein 2; Ref-1, redox effector factor 1; STAT3, signal transducer and activator of transcription 3; VEGF, vascular epithelial growth factor; VEGFR2, vascular epithelial growth factor receptor 2.
